Increase, Cirrhosis
Key event 2407, AOP-Wiki

Level of organisation: Organ
Organ: liver
Upstream events: Increase, Regenerative nodule formation
Taxa (evidence): Homo sapiens, mouse, rat, mammals
Life stages: Adult
Sex: Unspecific

Part of:
- Increased 11β-Hydroxysteroid dehydrogenase type 1 activity leading to MASLD progression via insulin resistance-associated mitochondrial dysfunction (AOP 624, as adverse outcome)
- Increased 11β-Hydroxysteroid dehydrogenase type 1 activity leading to MASLD progression via insulin resistance-associated oxidative stress (AOP 625, as adverse outcome)
- Increased 11β-Hydroxysteroid dehydrogenase type 1 activity leading to MASLD progression via insulin resistance-associated endoplasmic reticulum stress (AOP 626, as adverse outcome)
- Increased 11β-Hydroxysteroid dehydrogenase type 1 activity leading to MASLD progression via lipogenesis-associated mitochondrial dysfunction (AOP 627, as adverse outcome)
- Increased 11β-Hydroxysteroid dehydrogenase type 1 activity leading to MASLD progression via lipogenesis-associated oxidative stress (AOP 628, as adverse outcome)
- Increased 11β-Hydroxysteroid dehydrogenase type 1 activity leading to MASLD progression via lipogenesis-associated endoplasmic reticulum stress (AOP 629, as adverse outcome)

How it works:
Cirrhosis represents the end-stage consequence of chronic liver injury and sustained fibrogenesis. It is characterized by:
-
Extensive deposition of extracellular matrix (primarily type I collagen)
-
Bridging fibrosis connecting portal and central regions
-
Formation of regenerative nodules
-
Distortion of normal hepatic architecture
-
Altered vascular structure and portal hypertension

How it is measured or detected:
1. Histopathology (Gold Standard)
-
Masson's trichrome staining
-
Sirius Red staining for collagen deposition
-
Assessment of:
-
Bridging fibrosis
-
Nodular regeneration
-
Architectural distortion
Common scoring systems:
-
METAVIR (F4 stage indicates cirrhosis)
-
Ishak fibrosis score
-
SAF scoring system
2. Imaging (Clinical Context)
-
Transient elastography (FibroScan)
-
Magnetic resonance elastography
-
Ultrasound imaging (nodular surface, splenomegaly)
Imaging provides non-invasive assessment but histology confirms diagnosis.
3. Serum Biomarkers (Supportive)
-
Decreased albumin
-
Elevated bilirubin
-
Prolonged prothrombin time
-
Fibrosis biomarkers (e.g., hyaluronic acid, procollagen peptides)
These support functional impairment but do not independently confirm cirrhosis.

Taxonomic applicability:
Cirrhosis is a clinically recognized end-stage liver disease in humans and is reproducible in mammalian models of chronic hepatic injury. The mechanisms of fibrosis progression and architectural remodeling are highly conserved in mammals.
This KE is most applicable under:
-
Chronic exposure conditions
-
Sustained inflammatory and fibrogenic signaling
-
Adult or metabolically mature organisms
The biological plausibility is strong due to well-established fibrogenic pathways (e.g., TGF-β–mediated stellate cell activation) and consistent cross-species pathology.